Organism: not recorded

Reactions catalysed:
3-Fumarylpyruvate + Water => Fumaric acid + Pyruvic acid

Enzyme or complex: Acylpyruvate hydrolase (Zgc:109929, fahd1, UniProt Q504E5)